(+/-)-Dalbergioidin
KEGG compound C10415

## Properties
  Formula: C15H12O6
  Exact mass: 288.0634
  Mol weight: 288.2522

## Classification
  Lipids > PK  Polyketides > PK12 Flavonoids > PK1205 Isoflavonoids
  Phytochemical compounds > Flavonoids > Isoflavonoids > Isoflavanones

## Cross-references
  CAS: 30368-42-4
  PubChem: 12601
  ChEBI: 65
  LIPIDMAPS: LMPK12050500
  KNApSAcK: C00002520
  3DMET: B05435
  NIKKAJI: J509.009A
